A KEGG ortholog group

## Pathways
Oxidative phosphorylation (map00190)
Metabolic pathways (map01100)
Thermogenesis (map04714)
Retrograde endocannabinoid signaling (map04723)
Non-alcoholic fatty liver disease (map04932)
Alzheimer disease (map05010)
Parkinson disease (map05012)
Amyotrophic lateral sclerosis (map05014)
Huntington disease (map05016)
Prion disease (map05020)
Pathways of neurodegeneration - multiple diseases (map05022)
Chemical carcinogenesis - reactive oxygen species (map05208)
Diabetic cardiomyopathy (map05415)

## Modules
NADH dehydrogenase (ubiquinone) 1 beta subcomplex (M00147)

Name of this ortholog: NADH dehydrogenase (ubiquinone) 1 beta subcomplex subunit 1
KEGG ortholog K03957
Symbol: NDUFB1

## Genes in model organisms
Homo sapiens (human): NDUFB1
Mus musculus (house mouse): Ndufb1
Drosophila melanogaster (fruit fly): ND-MNLL
Rattus norvegicus (rat): Ndufb1

## Cross-references
TC: 3.D.1.6

## References
Walker JE et al. Sequences of 20 subunits of NADH:ubiquinone oxidoreductase from bovine heart mitochondria. Application of a novel strategy for sequencing proteins using the polymerase chain reaction. J Mol Biol 226:1051-72 (1992) PMID:1518044
